Operon: purR
Species: Escherichia coli K-12 MG1655
Database: RegulonDB 14.5
Location: 1737844-1738869, forward strand
Promoter sequences: the transcription start is the capital letter

Genes in order:
1. purR (b1658): DNA-binding transcriptional repressor PurR

Transcription units:
- purR, from promoter purRp (sigma70), start -155 from purR, sequence ataatgataagtgtttttaccacttccccttttcgtcaagatcggccaaaattccacgctTacactatttgcgtactggcc; repressed by [2Fe-2S] cluster, PurR-hypoxanthine, SgrS. Unrated evidence, PMID 2404765.
